An enzyme

Reaction:
- [amino group carrier protein]-C-terminal-gamma-(L-lysyl)-L-glutamate + H2O = [amino group carrier protein]-C-terminal-L-glutamate + L-lysine

Reactions in KEGG:
- LysW-gamma-L-lysine + H2O <=> L-Lysine + alpha-Aminoadipate carrier protein LysW (R09779)

Substrates:
- [amino group carrier protein]-C-terminal-gamma-(L-lysyl)-L-glutamate; H2O

Products:
- [amino group carrier protein]-C-terminal-L-glutamate; L-lysine

Pathways:
- Lysine biosynthesis (map00300)
- Metabolic pathways (map01100)

The enzyme described above: [amino group carrier protein]-lysine hydrolase
EC 3.5.1.130
Class: Hydrolases > Acting on carbon-nitrogen bonds, other than peptide bonds > In linear amides
Systematic name: [amino group carrier protein]-C-terminal-gamma-L-lysyl-L-glutamate amidohydrolase
Also called: lysK (gene name)

Comment:
- The enzyme participates in an L-lysine biosynthetic pathway in certain species of archaea and bacteria. In some organisms the enzyme also catalyses the activity of EC 3.5.1.132, [amino group carrier protein]-ornithine hydrolase.

Orthologs:
- [amino group carrier protein]-lysine/ornithine hydrolase (lysK, argE, K05831)

History:
- EC 3.5.1.130 created 2019

References:
- Horie A et al. Discovery of proteinaceous N-modification in lysine biosynthesis of Thermus thermophilus. Nat Chem Biol 5:673-9 (2009) PMID:19620981
- Ouchi T et al. Lysine and arginine biosyntheses mediated by a common carrier protein in Sulfolobus. Nat Chem Biol 9:277-83 (2013) PMID:23434852
- Yoshida A et al. Lysine Biosynthesis of Thermococcus kodakarensis with the Capacity to Function as an Ornithine Biosynthetic System. J Biol Chem 291:21630-21643 (2016) PMID:27566549
- Fujita S et al. Crystal structure of LysK, an enzyme catalyzing the last step of lysine biosynthesis in Thermus thermophilus, in complex with lysine: Insight into the mechanism for recognition of the amino-group carrier protein, LysW. Biochem Biophys Res Commun 491:409-415 (2017) PMID:28720495
